Reaction: Pyridoxal phosphate + Sinefungin <-> Unknown + Pyridoxamine phosphate (SABIO-RK)

Mycobacterium tuberculosis: adenosylmethionine---8-amino-7-oxononanoate transaminase (EC 2.6.1.62), bioA (P9WQ81). Source: Structural characterization of the Mycobacterium tuberculosis biotin biosynthesis enzymes 7,8-diaminopelargonic acid synthase and dethiobiotin synthetase (PMID 20565114).
  Sinefungin + Pyridoxal phosphate => Unknown + Pyridoxamine phosphate; recombinant; 22 °C; Km(Sinefungin) 0.0007 ± 0.0002 M, kcat 0.009 s^-1, concentration(Sinefungin) 0 to 0.001 M, concentration(Pyridoxal phosphate) 0.0001 M, kcat/Km(Sinefungin) 13 M^-1 s^-1